Ligand: Calm1
Organism: Mus musculus
Protein name: Calmodulin-1

Receptors in cell-cell communication lists:
- Cnga2 (Cyclic nucleotide-gated channel alpha-2): listed by Cain 2020, CellTalkDB, NicheNet v1, OmniPath ligrecextra; PMID 12626507, 17032767
- Mylk (Myosin light chain kinase, smooth muscle): listed by Cain 2020, CellTalkDB, NicheNet v1, OmniPath ligrecextra; stimulation; PMID 14597710, 1519061, 6934518, 7947686, 23456740, 156362, 1737757, 6893940
- Oprm1 (Mu-type opioid receptor): listed by Cain 2020, CellTalkDB, NicheNet v1, OmniPath ligrecextra; predicted; PMID 16446067, 11457825, 11457836
- Adcy8 (Adenylate cyclase type 8): listed by Cain 2020, CellTalkDB, OmniPath ligrecextra; stimulation; PMID 24071896, 10075700, 16258073
- Calcr (Calcitonin receptor): listed by Cain 2020, NicheNet v1, OmniPath ligrecextra; predicted; PMID 32196115, 15670850
- Crhr1 (Corticotropin-releasing hormone receptor 1): listed by Cain 2020, NicheNet v1, OmniPath ligrecextra; predicted; PMID 32196115, 15670850
- Egfr (Epidermal growth factor receptor): listed by Cain 2020, NicheNet v1, OmniPath ligrecextra; predicted; PMID 24658140, 20029029, 19527647, 17145710, 21115073, 12359306, 16799092, 14960328, 11853560, 25402006, 12153558, 23220022
- Fas (Tumor necrosis factor receptor superfamily member 6): listed by CellTalkDB, NicheNet v1, OmniPath ligrecextra; predicted; PMID 30003689, 14594800, 23760276, 17145710
- Glp1r (Glucagon-like peptide 1 receptor): listed by Cain 2020, NicheNet v1, OmniPath ligrecextra; predicted; PMID 32196115, 15670850
- Glp2r (Glucagon-like peptide 2 receptor): listed by Cain 2020, NicheNet v1, OmniPath ligrecextra; predicted; PMID 32196115, 15670850
- Grm4 (Metabotropic glutamate receptor 4): listed by Cain 2020, CellTalkDB, NicheNet v1; predicted; PMID 19822743
- Hmmr (Hyaluronan mediated motility receptor): listed by Cain 2020, NicheNet v1, OmniPath ligrecextra; predicted; PMID 32196115, 10547355
- Htr2c (5-hydroxytryptamine receptor 2C): listed by Cain 2020, NicheNet v1, OmniPath ligrecextra; predicted; PMID 18768750
- Insr (Insulin receptor): listed by Cain 2020, NicheNet v1, OmniPath ligrecextra; predicted; PMID 32196115, 12153558, 8639568
- Kcnn4 (Intermediate conductance calcium-activated potassium channel protein 4): listed by Cain 2020, CellTalkDB, OmniPath ligrecextra; PMID 32075037, 29724949, 10880439, 10026195
- Kcnq1 (Potassium voltage-gated channel subfamily KQT member 1): listed by Cain 2020, CellTalkDB, OmniPath ligrecextra; PMID 16556866, 36763058, 37192161, 25441029, 28575668, 31883792, 19521339
- Kcnq3 (Potassium voltage-gated channel subfamily KQT member 3): listed by Cain 2020, CellTalkDB, OmniPath ligrecextra; PMID 12223552, 27564677, 12032157
- Mip (Lens fiber major intrinsic protein): listed by Cain 2020, CellTalkDB, OmniPath ligrecextra; PMID 23893133, 2487274, 1790714, 29972182
- Mylk2 (Myosin light chain kinase 2, skeletal/cardiac muscle): listed by Cain 2020, NicheNet v1, OmniPath ligrecextra; stimulation; PMID 22908850, 156362, 28461506, 32196115
- Pde1a (Dual specificity calcium/calmodulin-dependent 3',5'-cyclic nucleotide phosphodiesterase 1A): listed by Cain 2020, NicheNet v1, OmniPath ligrecextra; stimulation; PMID 32196115, 23456740, 3021730, 12135876
- Pde1b (Dual specificity calcium/calmodulin-dependent 3',5'-cyclic nucleotide phosphodiesterase 1B): listed by Cain 2020, NicheNet v1, OmniPath ligrecextra; stimulation; PMID 32196115, 3021730
- Pde1c (Dual specificity calcium/calmodulin-dependent 3',5'-cyclic nucleotide phosphodiesterase 1C): listed by Cain 2020, NicheNet v1, OmniPath ligrecextra; stimulation; PMID 32196115, 15082510, 8557689
- Pth2r (Parathyroid hormone 2 receptor): listed by Cain 2020, NicheNet v1, OmniPath ligrecextra; predicted; PMID 32196115, 15670850
- Sell (L-selectin): listed by Cain 2020, CellTalkDB, OmniPath ligrecextra; PMID 10677354, 21664913, 32196115, 22711531
- Trpc5 (Short transient receptor potential channel 5): listed by Cain 2020, CellTalkDB, OmniPath ligrecextra; PMID 15987684
- Vipr1 (Vasoactive intestinal polypeptide receptor 1): listed by Cain 2020, NicheNet v1, OmniPath ligrecextra; predicted; PMID 32196115, 15670850
- Abca1 (Phospholipid-transporting ATPase ABCA1): listed by Cain 2020, OmniPath ligrecextra
- Adcyap1r1 (Pituitary adenylate cyclase-activating polypeptide type I receptor): listed by Cain 2020, NicheNet v1; predicted
- Aqp6 (Aquaporin-6): listed by Cain 2020, OmniPath ligrecextra; PMID 32196115
- Cacna1c (Voltage-dependent L-type calcium channel subunit alpha-1C): listed by Cain 2020, CellTalkDB; PMID 19340532
- Gp6 (Platelet glycoprotein VI): listed by Cain 2020, NicheNet v1; predicted
- Grm3 (Metabotropic glutamate receptor 3): listed by Cain 2020, OmniPath ligrecextra; PMID 32196115, 15494036
- Grm5 (Metabotropic glutamate receptor 5): listed by Cain 2020, OmniPath ligrecextra; PMID 21508217, 9242710, 18715999, 11953448
- Plpp6 (Polyisoprenoid diphosphate/phosphate phosphohydrolase PLPP6): listed by Cain 2020, OmniPath ligrecextra; PMID 32196115
- Ptpra (Receptor-type tyrosine-protein phosphatase alpha): listed by Cain 2020, OmniPath ligrecextra; PMID 32196115, 10893241
- Scn10a (Sodium channel protein type 10 subunit alpha): listed by Cain 2020, CellTalkDB; PMID 16598065
- Scn4a (Sodium channel protein type 4 subunit alpha): listed by Cain 2020, CellTalkDB; PMID 12967988
- Sctr (Secretin receptor): listed by Cain 2020, NicheNet v1; predicted
- Trpc3 (Short transient receptor potential channel 3): listed by Cain 2020, OmniPath ligrecextra; inhibition; PMID 12601176, 11248050, 15104175, 18215135, 11290752
- A0A1W2P731: listed by OmniPath ligrecextra; PMID 16338416, 22518098, 20953164, 19279214, 17145710, 16299511, 15140941, 30348784, 30926461, 32012279, 36395884, 24862738, 25714924
- E9Q9F1: listed by OmniPath ligrecextra; PMID 29429937, 12032157
- Fasn (Fatty acid synthase): listed by Cain 2020
- G3X8T7: listed by OmniPath ligrecextra; PMID 18270170, 31072926, 30944319
- G3XA00: listed by OmniPath ligrecextra; PMID 32196115, 15494036
- G5E8D5: listed by OmniPath ligrecextra; inhibition; PMID 15494036, 10488094, 12021391, 20363328, 32196115, 11953448
- Grm7 (Metabotropic glutamate receptor 7): listed by Cain 2020
- H7BX37: listed by OmniPath ligrecextra; PMID 32196115, 15670850
- K3W4P8: listed by OmniPath ligrecextra; PMID 32196115
- Kcnh1 (Voltage-gated delayed rectifier potassium channel KCNH1): listed by NicheNet v1
- Kcnq5 (Potassium voltage-gated channel subfamily KQT member 5): listed by Cain 2020
- Pth1r (Parathyroid hormone/parathyroid hormone-related peptide receptor): listed by NicheNet v1; predicted
- Rpsa (Small ribosomal subunit protein uS2): listed by NicheNet v1; predicted
- Tnfrsf1a (Tumor necrosis factor receptor superfamily member 1A): listed by NicheNet v1; predicted
- Tnfrsf1b (Tumor necrosis factor receptor superfamily member 1B): listed by NicheNet v1; predicted
- Traf2 (TNF receptor-associated factor 2): listed by NicheNet v1; predicted